Dnaaf3 (MGI:MGI:3588207)
GO-CAM causal activity model. Organism: Mus musculus.

Annotated activities:
- Dnaaf3 acts causally upstream of or within determination of left/right symmetry [PMID 25807483]
- Dnaaf3 has no recorded molecular function [GO_REF:0000015]
- Dnaaf3 acts causally upstream of or within heart development [PMID 25807483]
Other statements:
- Dnaaf3 has no recorded location [GO_REF:0000015]